Organism: Clostridium sp. OhILAs
Source: RegPrecise 3
Regulator type: RNA regulatory element
Size: 1 genes in 1 operons
Method: comparative genomics reconstruction; positions are relative to the first gene's start codon

Regulated operons:
- ribU. Element: TATGATTCTTCAGGG... at -277 (score 117.9). Genes: ribU (Clos_2474): Substrate-specific component RibU of riboflavin ECF transporter.

Regulon: FMN regulon
Biological process: Riboflavin biosynthesis
Effector: Flavin mononucleotide
Regulator family: RF00050
Regulog: FMN - Clostridiaceae
